acdh-8, Protein ACDH-8 (Caenorhabditis elegans)

Lipid-related gene in the LIPID MAPS Proteome Database (LMP008129). Gene ID 173979. UniProt Q21243.

Synonyms: CELE_K05F1.3
Similarity: Belongs to the acyl-CoA dehydrogenase family.
GO function: acyl-CoA dehydrogenase activity (IEA); flavin adenine dinucleotide binding (IEA)
Domains: Acyl-CoA dehydrogenase, conserved site; Acyl-CoA dehydrogenase/oxidase C-terminal; Acyl-CoA dehydrogenase/oxidase, N-terminal; Acyl-CoA dehydrogenase/oxidase, N-terminal and middle domain; Acyl-CoA oxidase/dehydrogenase, central domain